Purine metabolism (pathway)

ModelSEED model template for Gram-positive bacteria, version 7. Each reaction is followed by the functional roles that bring it into a model.

H2O + ATP => ADP + Phosphate + H+ (rxn00062; conditional)
  requires: Nucleoside-triphosphatase THEP1 (EC 3.6.1.15)
H2O + ATP => PPi + AMP + 2 H+ (rxn00063; conditional)
  requires: Nucleoside triphosphate pyrophosphohydrolase MazG OR Nucleoside triphosphate pyrophosphohydrolase MazG (EC 3.6.1.8) OR Ribosomal protein S12p methylthiotransferase accessory factor YcaO
ATP => PPi + H+ + cAMP (rxn00065; conditional)
  requires: Adenylate cyclase OR Adenylate cyclase (EC 4.6.1.1)
H2O + cAMP <=> AMP + H+ (rxn00140; conditional)
  requires: 3',5'-cyclic-nucleotide phosphodiesterase (EC 3.1.4.17)
H2O + ADP => Phosphate + AMP + 2 H+ (rxn00092; conditional)
ATP + ADP => Phosphate + H+ + AppppA (rxn00096; conditional)
H2O + AppppA => 2 ADP (rxn00095; conditional)
  requires: Bis(5'-nucleosyl)-tetraphosphatase, symmetrical (EC 3.6.1.41)
ATP + AMP + H+ <=> 2 ADP (rxn00097; conditional)
  requires: Adenylate kinase (EC 2.7.4.3)
H2O + Adenosine tetraphosphate <=> ATP + Phosphate + H+ (rxn00098; conditional)
H2O + AMP + H+ <=> NH3 + IMP (rxn00130; conditional)
H2O + IMP => Phosphate + Inosine (rxn00831; conditional)
  requires: 5'-nucleotidase (EC 3.1.3.5) OR 5-nucleotidase SurE (EC 3.1.3.5) OR Exopolyphosphatase (EC 3.6.1.11)
ATP + Inosine => ADP + H+ + IMP (rxn00835; conditional)
  requires: Inosine-guanosine kinase (EC 2.7.1.73)
H2O + IMP <=> FAICAR (rxn00832; conditional)
  requires: IMP cyclohydrolase (EC 3.5.4.10) [alternate form] OR IMP cyclohydrolase (EC 3.5.4.10)
10-Formyltetrahydrofolate + AICAR <=> Tetrahydrofolate + FAICAR (rxn03137; conditional)
  requires: Phosphoribosylaminoimidazolecarboxamide formyltransferase (EC 2.1.2.3)
Glycine + 5-Formiminotetrahydrofolate <=> Tetrahydrofolate + Formiminoglycine (rxn01968; conditional)
10-Formyltetrahydrofolate + GAR <=> H+ + Tetrahydrofolate + N-Formyl-GAR (rxn03004; conditional)
  requires: Phosphoribosylglycinamide formyltransferase (EC 2.1.2.2)
H2O + ATP + L-Glutamine + N-Formyl-GAR => ADP + Phosphate + L-Glutamate + H+ + 5'-Phosphoribosylformylglycinamidine (rxn03084; conditional)
  requires: Phosphoribosylformylglycinamidine synthase, synthetase subunit (EC 6.3.5.3) AND Phosphoribosylformylglycinamidine synthase, glutamine amidotransferase subunit (EC 6.3.5.3) AND Phosphoribosylformylglycinamidine synthase, PurS subunit (EC 6.3.5.3)
H2O + AMP <=> ribose-5-phosphate + Adenine (rxn00131; conditional)
  requires: AMP nucleosidase (EC 3.2.2.4)
ATP + ribose-5-phosphate <=> AMP + H+ + PRPP (rxn00770; conditional)
  requires: Ribose-phosphate pyrophosphokinase (EC 2.7.6.1) OR (Ribose-phosphate pyrophosphokinase, possible alternative form 3 AND Ribose-phosphate pyrophosphokinase, possible alternative form 2 AND Ribose-phosphate pyrophosphokinase, possible alternative form)
PPi + H+ + AICAR <=> PRPP + 5-Amino-4-imidazolecarboxyamide (rxn03039; conditional)
  requires: Adenine phosphoribosyltransferase (EC 2.4.2.7)
ATP + Formate + AICAR => ADP + Phosphate + FAICAR (rxn04784; conditional)
H2O + AMP => Phosphate + Adenosine (rxn00132; conditional)
  requires: 5'-nucleotidase (EC 3.1.3.5) OR 5-nucleotidase SurE (EC 3.1.3.5) OR GMP/IMP nucleotidase YrfG OR Phosphatase NagD predicted to act in N-acetylglucosamine utilization subsystem
ATP + Adenosine => ADP + AMP + H+ (rxn00134; conditional)
  requires: putative Adenosine kinase (EC 2.7.1.20) OR Adenosine kinase (EC 2.7.1.20)
H2O + ApppA <=> ADP + AMP + H+ (rxn00136; conditional)
  requires: bis(5'-adenosyl)-triphosphatase (EC 3.6.1.29)
PRPP + Adenine => PPi + AMP + H+ (rxn00139; conditional)
  requires: Adenine phosphoribosyltransferase (EC 2.4.2.7)
H2O + H+ + Adenine => NH3 + HYXN (rxn00926; conditional)
  requires: Adenine deaminase (EC 3.5.4.2)
H2O + NAD + HYXN <=> NADH + H+ + XAN (rxn01297; conditional)
  requires: Xanthine dehydrogenase, iron-sulfur cluster and FAD-binding subunit A (1.17.1.4) AND Xanthine dehydrogenase, FAD binding subunit (EC 1.17.1.4) AND Xanthine dehydrogenase iron-sulfur subunit (EC 1.17.1.4) AND Xanthine dehydrogenase, molybdenum binding subunit (EC 1.17.1.4)
H2O + NAD + XAN => NADH + H+ + Urate (rxn01522; conditional)
  requires: Periplasmic aromatic aldehyde oxidoreductase, FAD binding subunit YagS AND Xanthine dehydrogenase, FAD binding subunit (EC 1.17.1.4) AND Xanthine dehydrogenase iron-sulfur subunit (EC 1.17.1.4) AND Xanthine dehydrogenase, molybdenum binding subunit (EC 1.17.1.4) AND Xanthine dehydrogenase, iron-sulfur cluster and FAD-binding subunit A (1.17.1.4)
H2O + O2 + Urate => H2O2 + 5-Hydroxyisourate (rxn01523; conditional)
  requires: Uricase (EC 1.7.3.3)
H2O + 5-Hydroxyisourate => H+ + 5-Hydroxy-2-oxo-4-ureido-2,5-dihydro-1H-imidazole-5-carboxylate (rxn04453; conditional)
  requires: 5-Hydroxyisourate Hydrolase (HIUase) (EC 3.5.2.17) OR 5-hydroxyisourate hydrolase (EC 3.5.2.17)
5-Hydroxy-2-oxo-4-ureido-2,5-dihydro-1H-imidazole-5-carboxylate => CO2 + Allantoin (rxn04456; conditional)
Allantoin <=> (R)-Allantoin (rxn02761; conditional)
  requires: Allantoin racemase (EC 5.1.99.3)
(S)(+)-Allantoin <=> (R)-Allantoin + H+ (rxn39434; conditional)
  requires: Allantoin racemase (EC 5.1.99.3)
ADP + Phosphoenolpyruvate + H+ => ATP + Pyruvate (rxn00148; conditional)
  requires: Pyruvate kinase (EC 2.7.1.40)
Pyruvate + GTP => GDP + Phosphoenolpyruvate + H+ (rxn00304; conditional)
  requires: Pyruvate kinase (EC 2.7.1.40)
Pyruvate + dATP <=> Phosphoenolpyruvate + H+ + dADP (rxn00840; conditional)
  requires: Pyruvate kinase (EC 2.7.1.40)
ATP + dADP <=> ADP + dATP (rxn00839; conditional)
  requires: Nucleoside diphosphate kinase (EC 2.7.4.6)
H2O + Acetyl adenylate <=> AMP + Acetate + 2 H+ (rxn00232; conditional)
H2O + GDP => Phosphate + 2 H+ + GMP (rxn00236; conditional)
  requires: Putative periplasmic protein YibQ, distant homology with nucleoside diphosphatase and polysaccharide deacetylase
ATP + H+ + GMP <=> ADP + GDP (rxn00239; conditional)
  requires: Guanylate kinase (EC 2.7.4.8) OR Guanylate kinase-like protein
ATP + GDP <=> ADP + GTP (rxn00237; conditional)
  requires: Nucleoside diphosphate kinase (EC 2.7.4.6)
H2O + GTP => Phosphate + GDP + H+ (rxn00241; conditional)
  requires: Probable GTPase related to EngC AND Ribosome small subunit biogenesis RbfA-release protein RsgA
ATP + APS => ADP + 3-phosphoadenylylsulfate + H+ (rxn00361; conditional)
  requires: Sulfate adenylyltransferase subunit 1 (EC 2.7.7.4) OR Adenylylsulfate kinase (EC 2.7.1.25)
H2O + 3-phosphoadenylylsulfate <=> Adenosine 3-5-bisphosphate + Sulfate + 2 H+ (rxn00359; conditional)
  requires: phosphoadenylylsulfatase (EC 3.6.2.2)
ATP + Sulfate <=> PPi + APS (rxn00379; conditional)
  requires: Sulfate adenylyltransferase, dissimilatory-type (EC 2.7.7.4) AND sulfate adenylyltransferase (EC 2.7.7.4) AND Sulfate adenylyltransferase subunit 2 (EC 2.7.7.4) AND Sulfate adenylyltransferase subunit 1 (EC 2.7.7.4)
H2O + Inosine 5'-tetraphosphate => Phosphate + H+ + ITP (rxn00516; conditional)
H2O + ITP => Phosphate + H+ + IDP (rxn00513; conditional)
  requires: Inosine/xanthosine triphosphatase (EC 3.6.1.-) OR Inosine/xanthosine triphosphatase
ATP + IDP <=> ADP + ITP (rxn00515; conditional)
  requires: Nucleoside diphosphate kinase (EC 2.7.4.6)
H2O + ITP => PPi + 2 H+ + IMP (rxn00514; conditional)
  requires: Nucleoside 5-triphosphatase RdgB (dHAPTP, dITP, XTP-specific) (EC 3.6.1.66)
H2O + IMP <=> ribose-5-phosphate + HYXN (rxn00833; conditional)
ATP + NH3 + ribose-5-phosphate => ADP + Phosphate + H+ + 5-Phosphoribosylamine (rxn00774; conditional)
ATP + Glycine + 5-Phosphoribosylamine => ADP + Phosphate + H+ + GAR (rxn02895; conditional)
  requires: Phosphoribosylamine--glycine ligase (EC 6.3.4.13)
H2O + ADPribose => AMP + 2 H+ + ribose-5-phosphate (rxn00775; conditional)
  requires: ADP-ribose pyrophosphatase (EC 3.6.1.13)
Ribose 1-phosphate <=> ribose-5-phosphate (rxn00778; conditional)
  requires: Phosphopentomutase (EC 5.4.2.7) OR D-Ribose 1,5-phosphomutase (EC 5.4.2.7)
H2O + GppppG <=> GTP + H+ + GMP (rxn00918; conditional)
H2O + GTP => PPi + 2 H+ + GMP (rxn00301; conditional)
  requires: Nucleoside triphosphate pyrophosphohydrolase MazG (EC 3.6.1.8)
H2O + GMP => Phosphate + Guanosine (rxn00913; conditional)
  requires: 5'-nucleotidase (EC 3.1.3.5) OR 5-nucleotidase SurE (EC 3.1.3.5) OR Exopolyphosphatase (EC 3.6.1.11)
ATP + Guanosine => ADP + H+ + GMP (rxn00914; conditional)
  requires: Inosine-guanosine kinase (EC 2.7.1.73)
PRPP + Guanine => PPi + H+ + GMP (rxn00915; conditional)
  requires: Hypoxanthine-guanine phosphoribosyltransferase (EC 2.4.2.8) OR Xanthine-guanine phosphoribosyltransferase (EC 2.4.2.22)
H2O + H+ + Guanine => NH3 + XAN (rxn01225; conditional)
  requires: Guanine deaminase (EC 3.5.4.3)
H2O + O2 + XAN => H2O2 + Urate (rxn01524; conditional)
  requires: Xanthine oxidase (EC 1.17.3.2)
H2O + 5'-Benzoylphosphoadenosine <=> AMP + 2 H+ + Benzoate (rxn01036; conditional)
ATP + APS => Sulfate + H+ + AppppA (rxn01184; conditional)
H2O + AppppA <=> ATP + AMP + H+ (rxn00133; conditional)
  requires: Bis(5'-nucleosyl)-tetraphosphatase (Ap4A) (Asymmetrical) (EC 3.6.1.17)
H2O + 5'-Butyrylphosphoinosine <=> 2 H+ + IMP + Butyrate (rxn01238; conditional)
H2O + NAD + IMP <=> NADH + H+ + XMP (rxn00834; conditional)
  requires: Inosine-5'-monophosphate dehydrogenase (EC 1.1.1.205) OR Inosine-5'-monophosphate dehydrogenase, catalytic domain (EC 1.1.1.205)
ATP + NH3 + XMP => PPi + AMP + 3 H+ + GMP (rxn00916; conditional)
H2O + ADPribose <=> AMP + 2 H+ + Ribose 1-phosphate (rxn01375; conditional)
Phosphate + Adenosine <=> Adenine + Ribose 1-phosphate (rxn01138; conditional)
  requires: Purine nucleoside phosphorylase (EC 2.4.2.1) OR Xanthosine phosphorylase (EC 2.4.2.1)
H2O + Adenosine <=> D-Ribose + Adenine (rxn00927; conditional)
  requires: Non-specific ribonucleoside hydrolase RihC AND Pyrimidine-specific ribonucleoside hydrolase RihB (EC 3.2.2.8)
H2O + Guanosine <=> D-Ribose + Guanine (rxn01226; conditional)
  requires: Inosine-uridine preferring nucleoside hydrolase (EC 3.2.2.1) OR Non-specific ribonucleoside hydrolase RihC
H2O + Inosine <=> D-Ribose + HYXN (rxn01299; conditional)
  requires: Inosine-uridine preferring nucleoside hydrolase (EC 3.2.2.1) OR Inosine-uridine preferring nucleoside hydrolase (EC 3.2.2.1) in exosporium OR Non-specific ribonucleoside hydrolase RihC OR Pyrimidine-specific ribonucleoside hydrolase RihB (EC 3.2.2.8)
H2O + O2 + HYXN => H2O2 + XAN (rxn01298; conditional)
  requires: Xanthine oxidase (EC 1.17.3.2)
H2O + XAN <=> H+ + 5-Ureido-4-imidazole carboxylate (rxn01543; conditional)
H2O + 2 H+ + 5-Ureido-4-imidazole carboxylate => CO2 + NH3 + 5-Amino-4-imidazole carboxylate (rxn03323; conditional)
CO2 + Aminoimidazole <=> H+ + 5-Amino-4-imidazole carboxylate (rxn03235; conditional)
H2O + XppppX <=> H+ + XMP + XTP (rxn02020; conditional)
H2O + ATP + L-Glutamine + XMP => PPi + AMP + L-Glutamate + 3 H+ + GMP (rxn00917; conditional)
  requires: GMP synthase [glutamine-hydrolyzing] (EC 6.3.5.2) OR GMP synthase [glutamine-hydrolyzing], amidotransferase subunit (EC 6.3.5.2) OR GMP synthase [glutamine-hydrolyzing], ATP pyrophosphatase subunit (EC 6.3.5.2) OR GMP synthase (EC 6.3.5.2)
Carbamoylphosphate + Oxamate => Phosphate + Oxalurate (rxn02104; conditional)
  requires: oxamate carbamoyltransferase (EC 2.1.3.5)
NAD + Ureidoglycolate <=> NADH + H+ + Oxalurate (rxn02102; conditional)
  requires: Ureidoglycolate dehydrogenase (EC 1.1.1.154)
H2O + 2 H+ + Ureidoglycolate => CO2 + 2 NH3 + Glyoxalate (rxn00327; conditional)
  requires: Ureidoglycolate hydrolase (EC 3.5.3.19)
Ureidoglycolate <=> Glyoxalate + Urea (rxn00562; conditional)
  requires: ureidoglycolate lyase (EC 4.3.2.3)
H2O + Allantoate <=> Urea + Ureidoglycolate (rxn01746; conditional)
  requires: Allantoicase (EC 3.5.3.4)
ATP + dIDP <=> ADP + dITP (rxn02517; conditional)
  requires: Nucleoside diphosphate kinase (EC 2.7.4.6)
H2O + dITP => PPi + 2 H+ + dIMP (rxn02518; conditional)
  requires: Nucleoside 5-triphosphatase RdgB (dHAPTP, dITP, XTP-specific) (EC 3.6.1.66)
H2O + 2',3'-Cyclic AMP => H+ + 3'-AMP (rxn02521; conditional)
  requires: 2',3'-cyclic-nucleotide 2'-phosphodiesterase (EC 3.1.4.16)
H2O + 3'-AMP => Phosphate + Adenosine (rxn01139; conditional)
H2O + H+ + Adenosine => NH3 + Inosine (rxn01137; conditional)
  requires: Adenosine deaminase (EC 3.5.4.4)
Phosphate + Inosine <=> HYXN + Ribose 1-phosphate (rxn01358; conditional)
  requires: Purine nucleoside phosphorylase (EC 2.4.2.1) OR Xanthosine phosphorylase (EC 2.4.2.1)
PRPP + HYXN => PPi + H+ + IMP (rxn00836; conditional)
  requires: Hypoxanthine-guanine phosphoribosyltransferase (EC 2.4.2.8)
PRPP + XAN => PPi + H+ + XMP (rxn01544; conditional)
  requires: Xanthine-guanine phosphoribosyltransferase (EC 2.4.2.22) OR Xanthine phosphoribosyltransferase (EC 2.4.2.22)
H2O + Xanthosine <=> D-Ribose + XAN (rxn01545; conditional)
  requires: Inosine-uridine preferring nucleoside hydrolase (EC 3.2.2.1) OR Inosine-uridine preferring nucleoside hydrolase (EC 3.2.2.1) in exosporium OR Non-specific ribonucleoside hydrolase RihC
Phosphate + Xanthosine <=> XAN + Ribose 1-phosphate (rxn01649; conditional)
  requires: Purine nucleoside phosphorylase (EC 2.4.2.1) OR Xanthosine phosphorylase (EC 2.4.2.1)
Phosphate + Guanosine <=> Guanine + Ribose 1-phosphate (rxn01548; conditional)
  requires: Purine nucleoside phosphorylase (EC 2.4.2.1) OR Xanthosine phosphorylase (EC 2.4.2.1)
Phosphate + Deoxyguanosine <=> Guanine + deoxyribose-1-phosphate (rxn01446; conditional)
  requires: Purine nucleoside phosphorylase (EC 2.4.2.1) OR Xanthosine phosphorylase (EC 2.4.2.1)
Phosphate + Deoxyadenosine <=> Adenine + deoxyribose-1-phosphate (rxn01859; conditional)
  requires: Purine nucleoside phosphorylase (EC 2.4.2.1) OR Xanthosine phosphorylase (EC 2.4.2.1)
Phosphate + Deoxyinosine <=> HYXN + deoxyribose-1-phosphate (rxn01985; conditional)
  requires: Purine nucleoside phosphorylase (EC 2.4.2.1) OR Xanthosine phosphorylase (EC 2.4.2.1)
Formiminoglycine <=> H2O + H+ + Imidazolone (rxn02827; conditional)
H+ + 5'-Phosphoribosyl-4-carboxy-5-aminoimidazole => CO2 + AIR (rxn02938; conditional)
ATP + 5'-Phosphoribosylformylglycinamidine => ADP + Phosphate + H+ + AIR (rxn02937; conditional)
  requires: Phosphoribosylformylglycinamidine cyclo-ligase (EC 6.3.3.1)
ATP + L-Aspartate + 5'-Phosphoribosyl-4-carboxy-5-aminoimidazole => ADP + Phosphate + H+ + SAICAR (rxn03147; conditional)
  requires: Phosphoribosylaminoimidazole-succinocarboxamide synthase (EC 6.3.2.6)
SAICAR <=> H+ + Fumarate + AICAR (rxn03136; conditional)
  requires: Adenylosuccinate lyase (EC 4.3.2.2)
H2O + Aminoimidazole <=> NH3 + H+ + Imidazolone (rxn03234; conditional)
H2O + 2',3'-Cyclic GMP => H+ + Gp (rxn03483; conditional)
  requires: 2',3'-cyclic-nucleotide 2'-phosphodiesterase (EC 3.1.4.16)
H2O + Gp => Phosphate + Guanosine (rxn01549; conditional)
5-phosphoribosyl-5-carboxyaminoimidazole <=> 5'-Phosphoribosyl-4-carboxy-5-aminoimidazole (rxn05115; conditional)
  requires: N5-carboxyaminoimidazole ribonucleotide mutase (EC 5.4.99.18)
ATP + H2CO3 + AIR => ADP + Phosphate + H+ + 5-phosphoribosyl-5-carboxyaminoimidazole (rxn05114; conditional)
  requires: N5-carboxyaminoimidazole ribonucleotide synthase (EC 6.3.4.18)
ADP + trdrd => H2O + dADP + trdox (rxn05231; conditional)
  requires: Ribonucleotide reductase of class Ia (aerobic), beta subunit (EC 1.17.4.1) OR Ribonucleotide reductase of class Ia (aerobic), alpha subunit (EC 1.17.4.1) OR Ribonucleotide reduction protein NrdI OR Ribonucleotide reductase of class Ib (aerobic), alpha subunit (EC 1.17.4.1) OR Ribonucleotide reductase of class Ib (aerobic), beta subunit (EC 1.17.4.1)
ATP + H+ + dAMP <=> ADP + dADP (rxn01127; conditional)
  requires: Adenylate kinase (EC 2.7.4.3)
ATP + trdrd => H2O + dATP + trdox (rxn05232; conditional)
  requires: Ribonucleotide reductase of class III (anaerobic), large subunit (EC 1.17.4.2)
GDP + trdrd => H2O + dGDP + trdox (rxn05233; conditional)
  requires: Thioredoxin OR (Ribonucleotide reductase of class Ia (aerobic), beta subunit (EC 1.17.4.1) AND Ribonucleotide reductase of class Ia (aerobic), alpha subunit (EC 1.17.4.1)) OR (Ribonucleotide reductase of class Ib (aerobic), alpha subunit (EC 1.17.4.1) AND Ribonucleotide reductase of class Ib (aerobic), beta subunit (EC 1.17.4.1)) OR Ribonucleotide reduction protein NrdI
ATP + dGDP <=> ADP + dGTP (rxn01353; conditional)
  requires: Nucleoside diphosphate kinase (EC 2.7.4.6)
H2O + dGTP => PPi + 2 H+ + dGMP (rxn01351; conditional)
  requires: Nucleoside triphosphate pyrophosphohydrolase MazG (EC 3.6.1.8)
H2O + dGMP => Phosphate + Deoxyguanosine (rxn01445; conditional)
  requires: 5'-nucleotidase (EC 3.1.3.5) OR 5-nucleotidase SurE (EC 3.1.3.5) OR Nucleotidase YfbR, HD superfamily OR Exopolyphosphatase (EC 3.6.1.11)
ATP + Deoxyguanosine => ADP + H+ + dGMP (rxn01444; conditional)
  requires: (Deoxyguanosine kinase (EC 2.7.1.113) AND Deoxyadenosine kinase (EC 2.7.1.76)) OR Deoxyguanosine kinase (EC 2.7.1.113)
ATP + H+ + dGMP <=> ADP + dGDP (rxn01509; conditional)
  requires: Guanylate kinase (EC 2.7.4.8)
Pyruvate + dGTP <=> Phosphoenolpyruvate + H+ + dGDP (rxn01354; conditional)
  requires: Pyruvate kinase (EC 2.7.1.40)
Phosphate + Urate-3-ribonucleoside <=> Urate + Ribose 1-phosphate (rxn06205; conditional)
H2O + Guanosine 3',5'-bis(diphosphate) => PPi + GDP (rxn00242; conditional)
  requires: Guanosine-3',5'-bis(diphosphate) 3'-pyrophosphohydrolase (EC 3.1.7.2)
ATP + GTP => AMP + 2 H+ + Guanosine 5'-triphosphate,3'-diphosphate (rxn00303; conditional)
  requires: GTP pyrophosphokinase (EC 2.7.6.5), (p)ppGpp synthetase I OR GTP pyrophosphokinase (EC 2.7.6.5), (p)ppGpp synthetase II OR GTP pyrophosphokinase (EC 2.7.6.5)
H2O + Guanosine 5'-triphosphate,3'-diphosphate => Phosphate + H+ + Guanosine 3',5'-bis(diphosphate) (rxn02449; conditional)
  requires: Guanosine-5'-triphosphate,3'-diphosphate pyrophosphatase (EC 3.6.1.40)
GTP => PPi + H+ + cGMP (rxn00307; conditional)
  requires: guanylate cyclase (EC 4.6.1.2)
H2O + cGMP <=> H+ + GMP (rxn00920; conditional)
H2O + IDP => Phosphate + 2 H+ + IMP (rxn00706; conditional)
NADPH + 2 H+ + GMP => NADP + NH3 + IMP (rxn00837; conditional)
  requires: GMP reductase (EC 1.7.1.7)
H2O + dGTP <=> Deoxyguanosine + Triphosphate (rxn01352; conditional)
  requires: Deoxyguanosinetriphosphate triphosphohydrolase (EC 3.1.5.1) OR Deoxyguanosinetriphosphate triphosphohydrolase (EC 3.1.5.1), subgroup 1 OR N-acetylgalactosamine-4-sulfatase (EC 3.1.6.12)
H2O + dAMP => Phosphate + Deoxyadenosine (rxn01507; conditional)
  requires: 5'-nucleotidase (EC 3.1.3.5) OR 5-nucleotidase SurE (EC 3.1.3.5) OR Exopolyphosphatase (EC 3.6.1.11)
ATP + Deoxyadenosine => ADP + H+ + dAMP (rxn01508; conditional)
  requires: Deoxyguanosine kinase (EC 2.7.1.113) AND Deoxyadenosine kinase (EC 2.7.1.76)
H2O + 2 H+ + Allantoate => CO2 + NH3 + Ureidoglycine (rxn01747; conditional)
  requires: Allantoate amidohydrolase (EC 3.5.3.9)
H2O + Ureidoglycine <=> NH3 + Ureidoglycolate (rxn03842; conditional)
  requires: Allantoate amidohydrolase (EC 3.5.3.9)
H2O + H+ + Deoxyadenosine => NH3 + Deoxyinosine (rxn01858; conditional)
  requires: Adenosine deaminase (EC 3.5.4.4)
H2O + XMP => Phosphate + Xanthosine (rxn01961; conditional)
  requires: 5'-nucleotidase (EC 3.1.3.5) OR 5-nucleotidase SurE (EC 3.1.3.5) OR Exopolyphosphatase (EC 3.6.1.11)
H2O + XTP => PPi + 2 H+ + XMP (rxn01962; conditional)
  requires: Nucleoside 5-triphosphatase RdgB (dHAPTP, dITP, XTP-specific) (EC 3.6.1.66)
NADP + Ureidoglycolate <=> NADPH + H+ + Oxalurate (rxn02103; conditional)
  requires: Ureidoglycolate dehydrogenase (EC 1.1.1.154)
5-Hydroxy-2-oxo-4-ureido-2,5-dihydro-1H-imidazole-5-carboxylate => CO2 + (R)-Allantoin (rxn04457; spontaneous)
GTP + trdrd => H2O + dGTP + trdox (rxn05234; conditional)
  requires: Ribonucleotide reductase of class III (anaerobic), large subunit (EC 1.17.4.2)
H2O + (S)(+)-Allantoin => H+ + Allantoate (rxn15334; conditional)
  requires: Allantoinase (EC 3.5.2.5)
H+ + 5-Hydroxy-2-oxo-4-ureido-2,5-dihydro-1H-imidazole-5-carboxylate => CO2 + (S)(+)-Allantoin (rxn24134; conditional)
  requires: 2-oxo-4-hydroxy-4-carboxy-5-ureidoimidazoline (OHCU) decarboxylase (EC 4.1.1.97)